# WASH3P
Organism: Homo sapiens
Identifier: C4AMC7
Protein name: Putative WAS protein family homolog 3

Regulation collected from pathway and interaction resources:
E2F4 (Transcription factor E2F4) regulates transcription of WASH3P [HTRIdb; PMID 17531812]
FOXP3 (Forkhead box protein P3) regulates transcription of WASH3P [HTRIdb; PMID 20554955]

Intercellular roles and location: intracellular